# RbkR regulon

Organism: Candidatus Methanosphaerula palustris E1-9c
Source: RegPrecise 3
Regulator type: Transcription factor
Size: 3 genes in 1 operons
Method: comparative genomics reconstruction; positions are relative to the first gene's start codon

Regulated operons:
Operon rbkR-ribB-ribB
  Site: CATCTCAATTTTGATATA at -17 (score 5.7)
  rbkR (Mpal_2512): DNA-binding HTH domain in riboflavin kinase / CTP-dependent archaeal riboflavin kinase
  ribB (Mpal_2513): 3,4-dihydroxy-2-butanone 4-phosphate synthase
  ribB (Mpal_2514): 3,4-dihydroxy-2-butanone 4-phosphate synthase

Biological process: Riboflavin biosynthesis
Effector: Flavin mononucleotide
Regulator family: [Other]
Regulator locus tag: Mpal_2512
Regulog: RbkR - Methanomicrobiales
